Outer capsid protein VP4 (UniProt P11193, HMDBP14279); also called Hemagglutinin

Organism: Human rotavirus strain WA
Specific function: Spike-forming protein that mediates virion attachment to the host epithelial cell receptors and plays a major role in cell penetration, determination of host range restriction and virulence. Rotavirus attachment and entry into the host cell probably involves multiple sequential contacts between the outer capsid proteins VP4 and VP7, and the cell receptors. It is subsequently lost, together with VP7, following virus entry into the host cell. Following entry into the host cell, low intracellular or intravesicular Ca(2+) concentration probably causes the calcium-stabilized VP7 trimers to dissociate from the virion. This step is probably necessary for the membrane-disrupting entry step and the release of VP4, which is locked onto the virion by VP7. During the virus exit from the host cell, VP4 seems to be required to target the newly formed virions to the host cell lipid rafts.Forms the spike 'foot' and 'body' and acts as a membrane permeabilization protein that mediates release of viral particles from endosomal compartments into the cytoplasm. During entry, the part of VP5* that protrudes from the virus folds back on itself and reorganizes from a local dimer to a trimer. This reorganization may be linked to membrane penetration by exposing VP5* hydrophobic region. In integrin-dependent strains, VP5* targets the integrin heterodimer ITGA2/ITGB1 for cell attachment.VP8* Forms the head of the spikes and mediates the recognition of specific host cell surface glycans (PubMed:17306299). It is the viral hemagglutinin and an important target of neutralizing antibodies (By similarity). In sialic acid-dependent strains, VP8* binds to host cell sialic acid, most probably a ganglioside, providing the initial contact (PubMed:24501414). In some other strains, VP8* mediates the attachment to histo-blood group antigens (HBGAs) for viral entry (By similarity).
Domains: Rota_VP4_MID (PF17477), VP4_helical (PF17478)

Gene Ontology
Biological process: viral entry via permeabilization of inner membrane; virion attachment to host cell; permeabilization of host organelle membrane involved in viral entry into host cell; virion attachment, binding of host cell surface receptor
Cellular component: membrane; host cell plasma membrane; host cell rough endoplasmic reticulum; host cytoskeleton; viral outer capsid; host cell endoplasmic reticulum-Golgi intermediate compartment

References
PMID 16575520, PMID 2839714, PMID 3018754, PMID 8389116, PMID 7530390, PMID 16298987, PMID 16603530, PMID 24501414